A KEGG ortholog group

Pathways:
  Ubiquitin mediated proteolysis (map04120)

Functional classification:
  KEGG Orthology (KO) > Brite Hierarchies > Protein families: genetic information processing > Ubiquitin system
  Enzymes > 2. Transferases > 2.3  Acyltransferases > 2.3.2  Aminoacyltransferases > 2.3.2.23  E2 ubiquitin-conjugating enzyme
  Ubiquitin system > Ubiquitin-conjugating enzymes (E2) > Ubiquitin-conjugating enzymes

This ortholog is ubiquitin-conjugating enzyme E2 H.
KEGG ortholog K10576
Symbol: UBE2H, UBC8
EC: 2.3.2.23

Genes in model organisms:
  Homo sapiens (human): UBE2H
  Mus musculus (house mouse): Ube2h
  Drosophila melanogaster (fruit fly): CG14739, UbcE2H
  Caenorhabditis elegans (nematode): ubc-8
  Saccharomyces cerevisiae (budding yeast): UBC8
  Arabidopsis thaliana (thale cress): UBC5, UBC6, UBC4
  Rattus norvegicus (rat): Ube2h
  Danio rerio (zebrafish): ube2h
  Schizosaccharomyces pombe (fission yeast): ubc8
  Oryza sativa japonica (Japanese rice): 4348755

Cross-references:
  COG: COG5078
  GO: 0061631

References:
  David Y et al. The E2 ubiquitin-conjugating enzymes direct polyubiquitination to preferred lysines. J Biol Chem 285:8595-604 (2010) doi:10.1074/jbc.M109.089003
